CACNA2D3 (Homo sapiens): relations recorded in Comparative Toxicogenomics Database
Pathway Commons computed the links between genes from records about chemicals. Many just mean that two genes share a chemical or a treatment in the cited papers.

CACNA2D3 has its expression controlled by NOG [PMID 27188386].
CACNA2D3 is affected by 4,4'-sulfonyldiphenol [PMID 31601247]; Aflatoxin B2 alpha [PMID 30157460]; CGP 52608 [PMID 28238834]; N(alpha)-methyl-L-tryptophan [PMID 31054353]; O-methyleugenol [PMID 32234424]; S-(1,2-dichlorovinyl)-L-cysteine [PMID 35811015]; aflatoxin B1 [PMID 27153756, 30157460]; aristolochic acid A [PMID 33212167]; benzo[a]pyrene [PMID 27901495, 30157460, 32234424]; benzo[e]pyrene [PMID 30157460]; bis(2-ethylhexyl) phthalate [PMID 31163220]; bisphenol A [PMID 28505145, 31601247]; disodium selenite [PMID 18175754]; dorsomorphin [PMID 27188386]; fulvestrant [PMID 31601247]; ibuprofen [PMID 17070997]; lipopolysaccharide [PMID 18192897, 35811015]; methapyrilene [PMID 30157460]; nitrogen oxide [PMID 34941772]; rofecoxib [PMID 17070997]; silicon dioxide [PMID 22300531]; trichostatin A [PMID 24935251]; valproic acid [PMID 17292431, 25979313, 27188386]; zoledronic acid [PMID 24714768].
CACNA2D3 is in a complex with RORA.